Regulator: pyridoxal 5'-phosphate(2-)
Type: small molecule
Organism: Homo sapiens
Identifier: CHEBI:597326

Targets:
pyridoxal 5'-phosphate(2-) (small molecule) up-regulates the activity of PSAT1 by chemical activation. PMID 30034403